Reaction: Reduced glutathione + Bromobenzene-2,3-oxide <-> 2,3-Dihydro-2-S-glutathionyl-3-hydroxy bromobenzene (SABIO-RK)